Reaction: 1,2-Diacyl-sn-glycerol(16:0/20:5(5Z,8Z,11Z,14Z,17Z)) + Phosphatidylcholine(18:0/20:4(5Z,8Z,11Z,14Z)) = 1-18:0-2-lysophosphatidylcholine + Triacylglycerol (16:0/20:5(5Z,8Z,11Z,14Z,17Z)/20:4(5Z,8Z,11Z,14Z))
Not balanced or not checked.
Compounds:
- 1,2-Diacyl-sn-glycerol(16:0/20:5(5Z,8Z,11Z,14Z,17Z)) (MNXM1091517; biggM:12dgr160205n3)
- Phosphatidylcholine(18:0/20:4(5Z,8Z,11Z,14Z)) (MNXM1093758; biggM:pc180204n6)
- 1-18:0-2-lysophosphatidylcholine (MNXM1091651; biggM:1agpc180)
- Triacylglycerol (16:0/20:5(5Z,8Z,11Z,14Z,17Z)/20:4(5Z,8Z,11Z,14Z)) (MNXM1094183; biggM:tag160205n3204n6)

The same reaction in each source database:
- BiGG: 1-18:0-2-lysophosphatidylcholine + Triacylglycerol (16:0/20:5(5Z,8Z,11Z,14Z,17Z)/20:4(5Z,8Z,11Z,14Z)) = 1,2-Diacyl-sn-glycerol(16:0/20:5(5Z,8Z,11Z,14Z,17Z)) + Phosphatidylcholine(18:0/20:4(5Z,8Z,11Z,14Z))

Names: Phospholipid: diacylglycerol acyltransferase (16:0/20:5(5Z,8Z,11Z,14Z,17Z)/20:4(5Z,8Z,11Z,14Z))

Source identifiers: BiGG PLDAGAT_PALM_EPA_ARA_PC_4_c
MetaNetX MNXR161887
